HOXB8 (homeobox B8)
Homo sapiens, OmniPath curated transcription factor targets

Targets, with the resources that list them (3):
- ACTA2 (actin alpha 2, smooth muscle): CollecTRI, GEREDB, SIGNOR; PMID 15886193
- MYLK (myosin light chain kinase): CollecTRI, ExTRI, SIGNOR; PMID 15886193
- TAGLN (transgelin): CollecTRI, GEREDB, SIGNOR; PMID 15886193
